3-O-Phospho-alpha-D-Man-(1->2)-alpha-D-Man-(1->2)-alpha-D-Man-(1->3)-alpha-D-Man-(1->3)-[alpha-D-Man-(1->2)-alpha-D-Man-(1->2)-alpha-D-Man-(1->3)-alpha-D-Man-(1->3)]n-alpha-D-Man-(1->3)-alpha-D-Man-(1->3)-alpha-D-GlcNAc-diphospho-ditrans,octacis-undecaprenol (cpd31330) in ModelSEED biochemistry

formula C123H202NO65P3, charge -4

KEGG C20762

Formed in:
- ATP + alpha-D-Man-(1->2)-alpha-D-Man-(1->2)-alpha-D-Man-(1->3)-alpha-D-Man-(1->3)-[alpha-D-Man-(1->2)-alpha-D-Man-(1->2)-alpha-D-Man-(1->3)-alpha-D-Man-(1->3)]n-alpha-D-Man-(1->3)-alpha-D-Man-(1->3)-alpha-D-GlcNAc-diphospho-ditrans,octacis-undecaprenol <=> ADP + H+ + 3-O-Phospho-alpha-D-Man-(1->2)-alpha-D-Man-(1->2)-alpha-D-Man-(1->3)-alpha-D-Man-(1->3)-[alpha-D-Man-(1->2)-alpha-D-Man-(1->2)-alpha-D-Man-(1->3)-alpha-D-Man-(1->3)]n-alpha-D-Man-(1->3)-alpha-D-Man-(1->3)-alpha-D-GlcNAc-diphospho-ditrans,octacis-undecaprenol (rxn40403, EC 2.7.1.181)
Consumed in:
- S-Adenosyl-L-methionine + 3-O-Phospho-alpha-D-Man-(1->2)-alpha-D-Man-(1->2)-alpha-D-Man-(1->3)-alpha-D-Man-(1->3)-[alpha-D-Man-(1->2)-alpha-D-Man-(1->2)-alpha-D-Man-(1->3)-alpha-D-Man-(1->3)]n-alpha-D-Man-(1->3)-alpha-D-Man-(1->3)-alpha-D-GlcNAc-diphospho-ditrans,octacis-undecaprenol <=> S-Adenosyl-homocysteine + 3-O-Methylphospho-alpha-D-Man-(1->2)-alpha-D-Man-(1->2)-alpha-D-Man-(1->3)-alpha-D-Man-(1->3)-[alpha-D-Man-(1->2)-alpha-D-Man-(1->2)-alpha-D-Man-(1->3)-alpha-D-Man-(1->3)]n-alpha-D-Man-(1->3)-alpha-D-Man-(1->3)-alpha-D-GlcNAc-diphospho-ditrans,octacis-undecaprenol (rxn40404, EC 2.1.1.294)